MNXR115717: amine sulfotransferase

Reaction: adenosine 3',5'-bisphosphate + a sulfamate = 3'-phosphoadenylyl sulfate + a primary amine
Not balanced or not checked.
EC numbers: 2.8.2.3 (amine sulfotransferase)

The same reaction in each source database:
- MetaCyc ARYLAMINE-SULFOTRANSFERASE-RXN: 3'-phosphoadenylyl-sulfate + a primary amine => adenosine 3',5'-bisphosphate + a sulfamate + H+
